A drug

Properties:
  Formula: (C48H47F2N10O5)2. Ca
  Exact mass: 1802.7024
  Mol weight: 1803.97

Efficacy:
  Antidiabetic, Antiobesity, Glucagon-like peptide 1 (GLP-1) receptor agonist

Targets:
  GLP1R

Pathways of the targets:
  cAMP signaling pathway (hsa04024)
  Neuroactive ligand-receptor interaction (hsa04080)
  Hormone signaling (hsa04081)
  Insulin secretion (hsa04911)

Metabolism:
  Enzyme: CYP3A4

Interactions:
  DDI search

Class:
  Antidiabetic agent
  DG02044  Hypoglycemic agent
  DG01493  GLP-1 receptor agonist
  Metabolizing enzyme substrate
  DG01633  CYP3A/CYP3A4 substrate
  DG02913  CYP3A4 substrate

The drug described above: Orforglipron calcium (JAN/USAN)
KEGG drug D12529
Also called: Foundayo (TN)

Classification:
  Drug groups > Antidiabetic agent > DG02044  Hypoglycemic agent > DG01493  GLP-1 receptor agonist > DG03257  Orforglipron
  Drug groups > Metabolizing enzyme substrate > DG01633  CYP3A/CYP3A4 substrate > DG02913  CYP3A4 substrate > DG03257  Orforglipron
  Target-based classification of drugs > G Protein-coupled receptors > Secretin receptor family > Glucagon > GLP1R
  New drug approvals in the USA [br08319.html] > New molecular entities and new therapeutic biological products
  New drug approvals in the USA, Europe and Japan [br08328.html] > Approval dates by FDA, EMA and PMDA
  Drug metabolizing enzymes and transporters [br08309.html] > Drug metabolizing enzymes

Comment:
  Treatment of hyperglycemia in people with type 2 diabetes; Treatment of obesity
  Chemical structure group: DG03257
  Product (DG03257): D12529<US>

Cross-references:
  CAS: 2415797-61-2
  PubChem: 497620942
